iETEC_1333: genome-scale metabolic model of Escherichia coli ETEC H10407
A model in the BiGG Models knowledgebase.

The model has 2756 reactions, 1962 metabolites and 1332 genes. Metabolites by compartment: cytosol 1101, periplasm 476, extracellular space 385.

Subsystems (reactions, genes):
- Extracellular exchange: 384, 0
- Transport, Inner Membrane: 332, 242
- Transport, Outer Membrane Porin: 271, 7
- Glycerophospholipid Metabolism: 246, 24
- Cofactor and Prosthetic Group Biosynthesis: 227, 179
- Alternate Carbon Metabolism: 194, 172
- Nucleotide Salvage Pathway: 140, 77
- Cell Envelope Biosynthesis: 132, 49
- Inorganic Ion Transport and Metabolism: 116, 75
- Lipopolysaccharide Biosynthesis / Recycling: 56, 43
- Membrane Lipid Metabolism: 52, 15
- Oxidative Phosphorylation: 52, 90
- Transport, Outer Membrane: 47, 25
- Arginine and Proline Metabolism: 41, 40
- Murein Recycling: 38, 29
- Unassigned: 27, 34
- Purine and Pyrimidine Biosynthesis: 26, 22
- Tyrosine, Tryptophan, and Phenylalanine Metabolism: 23, 24
- tRNA Charging: 22, 23
- Glycolysis/Gluconeogenesis: 22, 32
- Threonine and Lysine Metabolism: 19, 19
- Transport Outer Membrane Porin: 18, 4
- Valine, Leucine, and Isoleucine Metabolism: 16, 15
- Murein Biosynthesis: 15, 10
- Transport: 15, 14
- Cysteine Metabolism: 14, 25
- Citric Acid Cycle: 14, 21
- Methionine Metabolism: 14, 13
- Glycine and Serine Metabolism: 14, 14
- Nitrogen Metabolism: 13, 16
- Pentose Phosphate Pathway: 12, 13
- Aromatic Acid Breakdown: 12, 12
- Pyruvate Metabolism: 11, 29
- Alanine and Aspartate Metabolism: 10, 13
- Histidine Metabolism: 10, 9
- Methylglyoxal Metabolism: 9, 8
- Folate Metabolism: 9, 10
- Anaplerotic Reactions: 8, 10
- Lipopolysaccharide Biosynthesis,  Recycling: 8, 4
- Reactions with no subsystem: 8, 7
- Intracellular demand: 7, 0
- Glutamate Metabolism: 6, 10
- Transport Inner Membrane: 6, 3
- Pentose and Glucuronate Interconversions: 5, 4
- Biomass and maintenance functions: 4, 2
- Glyoxylate Metabolism: 4, 4
- Exchange: 4, 5
- Transport; Inner Membrane: 4, 1
- Lysine Metabolism: 3, 3
- Alternate Carbon source: 3, 5
- iron metabolism: 2, 2
- penicillin breakdown: 2, 4
- Lipopolysaccharide Biosynthesis Recycling: 2, 6
- Tryptophan metabolism: 1, 1
- Translation: 1, 1
- Transport Outer Membrane: 1, 5
- Histidine metabolism: 1, 0
- Phenylalanine Metabolism: 1, 5
- purine metabolism: 1, 1
- siderophore biosynthesis: 1, 1

Biomass reaction E. coli biomass objective function (iJO1366) - WT - with 53.95 GAM estimate: 0.000223 10-Formyltetrahydrofolate [cytosol] + 0.000223 2-Demethylmenaquinol 8 [cytosol] + 2.5e-05 [2Fe-2S] iron-sulfur cluster [cytosol] + 0.000248 [4Fe-4S] iron-sulfur cluster [cytosol] + 0.000223 5-Methyltetrahydrofolate [cytosol] + 0.000279 Acetyl-CoA [cytosol] + 0.000223 Adenosylcobalamin [cytosol] + 0.499149 L-Alanine [cytosol] + 0.000223 S-Adenosyl-L-methionine [cytosol] + 0.28742 L-Arginine [cytosol] + 0.234232 L-Asparagine [cytosol] + 0.234232 L-Aspartate [cytosol] + 54.12 ATP [cytosol] + 0.000116 Bis-molybdopterin guanine dinucleotide [cytosol] + 2e-06 Biotin [cytosol] + 0.004952 Calcium [cytosol] + 0.000223 Chorismate [cytosol] + 0.004952 Chloride [cytosol] + 0.002944 Cardiolipin (tetrahexadecanoyl, n-C16:0) [periplasm] + 0.00229 Cardiolipin (tetrahexadec-9-enoyl, n-C16:1) [periplasm] + 0.00118 Cardiolipin (tetraoctadec-11-enoyl, n-C18:1) [periplasm] + 0.000168 Coenzyme A [cytosol] + 2.4e-05 Co2+ [cytosol] + 0.008151 Core oligosaccharide lipid A [extracellular space] + 0.129799 CTP [cytosol] + 0.000674 Copper [cytosol] + 0.088988 L-Cysteine [cytosol] + 0.024805 DATP [cytosol] + 0.025612 DCTP [cytosol] + 0.025612 DGTP [cytosol] + 0.024805 DTTP [cytosol] + 0.000223 Enterochelin [cytosol] + 0.000223 Flavin adenine dinucleotide oxidized [cytosol] + 0.006388 Fe2+ [cytosol] + 0.007428 Iron (Fe3+) [cytosol] + 0.255712 L-Glutamine [cytosol] + 0.255712 L-Glutamate [cytosol] + 0.595297 Glycine [cytosol] + 0.154187 Glycogen [cytosol] + 0.000223 Reduced glutathione [cytosol] + 0.209121 GTP [cytosol] + 48.7529 H2O [cytosol] + 0.000223 Heme O [cytosol] + 0.092056 L-Histidine [cytosol] + 0.282306 L-Isoleucine [cytosol] + 0.18569 Potassium [cytosol] + 0.437778 L-Leucine [cytosol] + 3e-06 Lipoate (protein bound) [cytosol] + 0.333448 L-Lysine [cytosol] + 3.1e-05 Malonyl CoA [cytosol] + 0.149336 L-Methionine [cytosol] + 0.008253 Magnesium [cytosol] + 0.000223 5,10-Methylenetetrahydrofolate [cytosol] + 0.000658 Manganese [cytosol] + 7e-06 Molybdate [cytosol] + 7e-06 Molybdopterin cytosine dinucleotide [cytosol] + 7e-06 Molybdopterin guanine dinucleotide [cytosol] + 0.000223 Menaquinol 8 [cytosol] + 0.001345 Two linked disacharide tripeptide murein units (uncrosslinked, middle of chain) [periplasm] + 0.000605 Two disacharide linked murein units, tripeptide crosslinked tetrapeptide (A2pm->D-ala) (middle of chain) [periplasm] + 0.005381 Two linked disacharide tetrapeptide murein units (uncrosslinked, middle of chain) [periplasm] + 0.005448 Two disacharide linked murein units, tetrapeptide corsslinked tetrapeptide (A2pm->D-ala) (middle of chain) [periplasm] + 0.000673 Three disacharide linked murein units (tetrapeptide crosslinked tetrapeptide (A2pm->D-ala) & tetrapeptide corsslinked tetrapeptide (A2pm->D-ala)) (middle of chain) [periplasm] + 0.001787 Nicotinamide adenine dinucleotide [cytosol] + 4.5e-05 Nicotinamide adenine dinucleotide - reduced [cytosol] + 0.000112 Nicotinamide adenine dinucleotide phosphate [cytosol] + 0.000335 Nicotinamide adenine dinucleotide phosphate - reduced [cytosol] + 0.012379 Ammonium [cytosol] + 0.000307 Nickel [cytosol] + 0.012366 Phosphatidylethanolamine (dihexadecanoyl, n-C16:0) [cytosol] + 0.031798 Phosphatidylethanolamine (dihexadecanoyl, n-C16:0) [periplasm] + 0.009618 Phosphatidylethanolamine (dihexadec-9enoyl, n-C16:1) [cytosol] + 0.024732 Phosphatidylethanolamine (dihexadec-9enoyl, n-C16:1) [periplasm] + 0.004957 Phosphatidylethanolamine (dioctadec-11-enoyl, n-C18:1) [cytosol] + 0.012747 Phosphatidylethanolamine (dioctadec-11-enoyl, n-C18:1) [periplasm] + 0.005707 Phosphatidylglycerol (dihexadecanoyl, n-C16:0) [cytosol] + 0.004892 Phosphatidylglycerol (dihexadecanoyl, n-C16:0) [periplasm] + 0.004439 Phosphatidylglycerol (dihexadec-9-enoyl, n-C16:1) [cytosol] + 0.003805 Phosphatidylglycerol (dihexadec-9-enoyl, n-C16:1) [periplasm] + 0.002288 Phosphatidylglycerol (dioctadec-11-enoyl, n-C18:1) [cytosol] + 0.001961 Phosphatidylglycerol (dioctadec-11-enoyl, n-C18:1) [periplasm] + 0.180021 L-Phenylalanine [cytosol] + 0.000223 Protoheme [cytosol] + 0.214798 L-Proline [cytosol] + 0.03327 Putrescine [cytosol] + 0.000223 Pyridoxal 5'-phosphate [cytosol] + 0.000223 Ubiquinol-8 [cytosol] + 0.000223 Riboflavin [cytosol] + 0.209684 L-Serine [cytosol] + 0.000223 Siroheme [cytosol] + 0.004126 Sulfate [cytosol] + 0.006744 Spermidine [cytosol] + 9.8e-05 Succinyl-CoA [cytosol] + 0.000223 5,6,7,8-Tetrahydrofolate [cytosol] + 0.000223 Thiamine diphosphate [cytosol] + 0.246506 L-Threonine [cytosol] + 0.055234 L-Tryptophan [cytosol] + 0.133993 L-Tyrosine [cytosol] + 5.5e-05 Undecaprenyl diphosphate [cytosol] + 0.140101 UTP [cytosol] + 0.411184 L-Valine [cytosol] + 0.000324 Zinc [cytosol] => 53.95 ADP [cytosol] + 53.95 H+ [cytosol] + 53.9459 Phosphate [cytosol] + 0.749831 Diphosphate [cytosol]

Biomass reaction E. coli biomass objective function (iJO1366) - core - with 53.95 GAM estimate: 0.000223 10-Formyltetrahydrofolate [cytosol] + 2.6e-05 [2Fe-2S] iron-sulfur cluster [cytosol] + 0.000223 2-Octaprenyl-6-hydroxyphenol [cytosol] + 0.00026 [4Fe-4S] iron-sulfur cluster [cytosol] + 0.513689 L-Alanine [cytosol] + 0.000223 S-Adenosyl-L-methionine [cytosol] + 0.295792 L-Arginine [cytosol] + 0.241055 L-Asparagine [cytosol] + 0.241055 L-Aspartate [cytosol] + 54.1248 ATP [cytosol] + 0.000122 Bis-molybdopterin guanine dinucleotide [cytosol] + 2e-06 Biotin [cytosol] + 0.005205 Calcium [cytosol] + 0.005205 Chloride [cytosol] + 0.000576 Coenzyme A [cytosol] + 2.5e-05 Co2+ [cytosol] + 0.133508 CTP [cytosol] + 0.000709 Copper [cytosol] + 0.09158 L-Cysteine [cytosol] + 0.026166 DATP [cytosol] + 0.027017 DCTP [cytosol] + 0.027017 DGTP [cytosol] + 0.026166 DTTP [cytosol] + 0.000223 Flavin adenine dinucleotide oxidized [cytosol] + 0.006715 Fe2+ [cytosol] + 0.007808 Iron (Fe3+) [cytosol] + 0.26316 L-Glutamine [cytosol] + 0.26316 L-Glutamate [cytosol] + 0.612638 Glycine [cytosol] + 0.215096 GTP [cytosol] + 48.6015 H2O [cytosol] + 0.094738 L-Histidine [cytosol] + 0.290529 L-Isoleucine [cytosol] + 0.195193 Potassium [cytosol] + 0.019456 KDO(2)-lipid IV(A) [extracellular space] + 0.450531 L-Leucine [cytosol] + 0.343161 L-Lysine [cytosol] + 0.153686 L-Methionine [cytosol] + 0.008675 Magnesium [cytosol] + 0.000223 5,10-Methylenetetrahydrofolate [cytosol] + 0.000691 Manganese [cytosol] + 7e-06 Molybdate [cytosol] + 0.013894 Two disacharide linked murein units, pentapeptide crosslinked tetrapeptide (A2pm->D-ala) (middle of chain) [periplasm] + 0.001831 Nicotinamide adenine dinucleotide [cytosol] + 0.000447 Nicotinamide adenine dinucleotide phosphate [cytosol] + 0.013013 Ammonium [cytosol] + 0.000323 Nickel [cytosol] + 0.017868 Phosphatidylethanolamine (dihexadecanoyl, n-C16:0) [cytosol] + 0.045946 Phosphatidylethanolamine (dihexadecanoyl, n-C16:0) [periplasm] + 0.054154 Phosphatidylethanolamine (dihexadec-9enoyl, n-C16:1) [cytosol] + 0.02106 Phosphatidylethanolamine (dihexadec-9enoyl, n-C16:1) [periplasm] + 0.185265 L-Phenylalanine [cytosol] + 0.000223 Protoheme [cytosol] + 0.221055 L-Proline [cytosol] + 0.000223 Pyridoxal 5'-phosphate [cytosol] + 0.000223 Riboflavin [cytosol] + 0.215792 L-Serine [cytosol] + 0.000223 Siroheme [cytosol] + 0.004338 Sulfate [cytosol] + 0.000223 5,6,7,8-Tetrahydrofolate [cytosol] + 0.000223 Thiamine diphosphate [cytosol] + 0.253687 L-Threonine [cytosol] + 0.056843 L-Tryptophan [cytosol] + 0.137896 L-Tyrosine [cytosol] + 5.5e-05 Undecaprenyl diphosphate [cytosol] + 0.144104 UTP [cytosol] + 0.423162 L-Valine [cytosol] + 0.000341 Zinc [cytosol] => 53.95 ADP [cytosol] + 53.95 H+ [cytosol] + 53.9457 Phosphate [cytosol] + 0.773903 Diphosphate [cytosol]